# drEAM transcriptional repressor complex, Rbf variant
Organism: Drosophila melanogaster
Complex Portal accession: CPX-2374
Also called: Dimerization partner, retinoblastoma-like, E2F and MuvB complex; Dimerization partner, RB-like, E2F and multi-vulval class B complex; DRM complex

Mediates gene repression during the G0 phase and coordinates periodic gene expression with peaks during the G1/S and G2/M phases. Also represses ectopic expression of the carbon dioxide receptor in olfactory neurons

Gene Ontology: DRM complex (GO:0070176); nucleus (GO:0005634); sequence-specific DNA binding (GO:0043565); negative regulation of DNA-templated transcription (GO:0045892); regulation of DNA-templated transcription (GO:0006355)

Components:
- mip120 (Protein lin-54 homolog, UniProt A1Z9E2)
- E2f2 (Transcription factor E2F2, UniProt O77051)
- Myb (Myb protein, UniProt P04197)
- Dp (Transcription factor Dp, UniProt Q24318)
- Rbf (Retinoblastoma family protein, UniProt Q24472)
- Caf1-55 (Chromatin assembly factor 1 p55 subunit, UniProt Q24572)
- mip40 (UniProt Q7K159)
- lin-52 (UniProt Q9W482)
- mip130 (UniProt Q9W542)

Evidence: biological system reconstruction evidence based on inference from background scientific knowledge used in manual assertion (ECO:0005547)
References: PMID 15545624, PMID 28522430, PMID 32295830, PMID 23842645